Protein: PSMD1 (proteasome 26S subunit, non-ATPase 1)
Species: Homo sapiens
Database: PhosphoSitePlus regulatory sites
Protein type: Protease; Proteasome complex
UniProt: Q99460

Modified sites with a known effect (1):
- Y950 phosphorylation: EPPEPFEyIDD____ | function: molecular association, regulation | protein binding: ADRM1 (induced) | PMID 31064842
